Kinase: MAP3K4 (mitogen-activated protein kinase kinase kinase 4)
Organism: Homo sapiens
Source: PhosphoSitePlus kinase-substrate dataset
Notation: residue and position, then seven residues on each side, with modifiable residues in lower case

Substrates (2):
- HOXA10 (homeobox A10): T362 FLFNMyLtRERRLEI (in vivo and in vitro)
- MAP3K4 (mitogen-activated protein kinase kinase kinase 4): T1494 KLKNNAQtMPGEVNS in Pkinase (in vivo)
